Olfr703 (MGI:MGI:3030537)
GO-CAM causal activity model. Organism: Mus musculus.

Annotated activities:
- Or2ag19 acts causally upstream of or within sensory perception of smell [sequence alignment: PMID 14611657]
- Or2ag19 acts causally upstream of or within G protein-coupled receptor signaling pathway [sequence alignment: PMID 14611657]
- Or2ag19 has olfactory receptor activity [sequence alignment: PMID 14611657]
Other statements:
- Or2ag19 (located in membrane) [sequence alignment: PMID 14611657]